Reaction: NADH + H(+) + 4-methylpentanal = 4-methylpentan-1-ol + NAD(+)
Mass and charge balanced.
Compounds:
- NADH (MNXM10; chebi:57945), C21H27N7O14P2, charge -2, SMILES NC(=O)C1=CN([C@@H]2O[C@H](COP(=O)([O-])OP(=O)([O-])OC[C@H]3O[C@@H](N4C=NC5=C4N=CN=C5N)[C@H](O)[C@@H]3O)[C@@H](O)[C@H]2O)C=CC1
- H(+) (MNXM1; mnx:PROTON), H, charge 1, SMILES [H+]
- 4-methylpentanal (MNXM992; chebi:17998), C6H12O, charge 0, SMILES CC(C)CCC=O
- 4-methylpentan-1-ol (MNXM37636; chebi:63910), C6H14O, charge 0, SMILES CC(C)CCCO
- NAD(+) (MNXM8; chebi:57540), C21H26N7O14P2, charge -1, SMILES NC(=O)C1=CC=C[N+]([C@@H]2O[C@H](COP(=O)([O-])OP(=O)([O-])OC[C@H]3O[C@@H](N4C=NC5=C4N=CN=C5N)[C@H](O)[C@@H]3O)[C@@H](O)[C@H]2O)=C1

The same reaction in each source database:
- SABIO-RK: NAD+ + 4-Methylpentan-1-ol = NADH + H+ + 4-Methylpentanal

Names: alcohol dehydrogenase
EC numbers: 1.1.1.1 (alcohol dehydrogenase)
Source identifiers: SABIO-RK 10768
MetaNetX MNXR130024
